OAF3 (SGD:S000001772)
Organism: Saccharomyces cerevisiae S288C
Type: Gene Ontology causal activity model

Annotated activities:
- OAF3 has DNA-binding transcription factor activity, RNA polymerase II-specific [sequence alignment: PMID 17551510]
- OAF3 acts in negative regulation of transcription by RNA polymerase II (part of cellular response to oleic acid) [mutant phenotype: PMID 17551510]
- OAF3 has zinc ion binding [automatically integrated combinatorial: PMID 30358795]
Other statements:
- OAF3 (located in cytoplasm) [high throughput direct assay: PMID 14562095]
- OAF3 (located in mitochondrion) [high throughput direct assay: PMID 14576278]
- OAF3 (located in nucleus) [high throughput direct assay: PMID 14562095]